# MPZ
Organism: Homo sapiens
Identifier: P25189
Protein name: Myelin protein P0

Regulation collected from pathway and interaction resources:
1. PMP22 (Peripheral myelin protein 22) activates MPZ [HPRD, SIGNOR, SPIKE; PMID 10212299, 16189514]
2. SOX10 (Transcription factor SOX-10) activates MPZ [SPIKE; PMID 10757804, 17325040]
3. FCGR2A (Low affinity immunoglobulin gamma Fc region receptor II-a) acts on MPZ [Cellinker, Wojtowicz2020; PMID 32822567]
4. MPZ (Myelin protein P0) acts on MPZ [CellChatDB, Cellinker; PMID 17915947]
5. SOX10 (Transcription factor SOX-10) induces transcription of MPZ [ExTRI, GEREDB, TFactS, TFe, TRRUST, DoRothEA confidence A; PMID 10931919, 14523991, 16373334, 18634568, 19487693, 21179557, 23874858]
6. EGR2 (E3 SUMO-protein ligase EGR2) induces transcription of MPZ [ExTRI, GEREDB, TRRUST, DoRothEA confidence D; PMID 11746771, 16373334, 18634568, 19487693, 21179557, 23874858]
7. CTCF (Transcriptional repressor CTCF) induces transcription of MPZ [ExTRI, NTNU.Curated, PAZAR, DoRothEA confidence D; PMID 15096508, 15659382, 17122106, 21695148, 22426149]
8. POU3F1 (POU domain, class 3, transcription factor 1) represses transcription of MPZ [ExTRI, GOA; PMID 1705013]

Intercellular roles and location: adhesion, cell adhesion, cell surface, cell surface ligand, extracellular, intracellular, plasma membrane, plasma membrane transmembrane, transmembrane